Reaction: PMF (MNXM01) [side 1] + D-mannitol (MNXM1104590) [side 1] = PMF (MNXM01) [side 2] + D-mannitol (MNXM1104590) [side 2]
Mass and charge balanced. Transport between compartments.
Compounds:
- PMF (MNXM01; mnx:PMF), H, charge 1, SMILES [H+]
- D-mannitol (MNXM1104590; chebi:16899), C6H14O6, charge 0, SMILES OC[C@@H](O)[C@@H](O)[C@H](O)[C@H](O)CO

The same reaction in each source database:
- ModelSEED: H+ [outside] + D-Mannitol [outside] = H+ [inside] + D-Mannitol [inside]
- VMH: h [extracellular] + D-Mannitol [extracellular] => h [cytosol] + D-Mannitol [cytosol]
- VMH: h [periplasm] + D-Mannitol [periplasm] => h [cytosol] + D-Mannitol [cytosol]

Names: TRANS-RXNAVI-26524.ce.brachyexp.MANNITOL_MANNITOL; Mannitol transport via proton symport; Transport of mannitol

Source identifiers: ModelSEED rxn12587, VMH MNLt6, VMH MNLt6pp
MetaNetX MNXR137101
